MNXR147824: UDP-N-acetyl-D-glucosamine:beta-D-galactosyl-1,4-N-acetyl-D-glucosamine beta-1,3-acetyl-D-glucosaminyltransferase

Reaction: UDP (MNXM1102128) + N-Acetyl-beta-D-glucosaminyl-1,3-beta-D-galactosyl-1,4-N-acetyl-D- glucosaminyl-R (MNXM730727) = UDP-N-acetyl-alpha-D-glucosamine (MNXM1104529) + beta-D-Galactosyl-1,4-N-acetyl-D-glucosaminyl-R (MNXM730688)
Not balanced or not checked.
EC numbers: 2.4.1.149 (N-acetyllactosaminide beta-1,3-N-acetylglucosaminyltransferase)

The same reaction in each source database:
- ModelSEED rxn06242 (UDP-N-acetyl-D-glucosamine:beta-D-galactosyl-1,4-N-acetyl-D-glucosamine beta-1,3-acetyl-D-glucosaminyltransferase; R02789; UDP-N-acetyl-D-glucosamine:beta-D-galactosyl-1,4-N-acetyl-D-; glucosamine beta-1,3-acetyl-D-glucosaminyltransferase): UDP-N-acetylglucosamine + beta-D-Galactosyl-1,4-N-acetyl-D-glucosaminyl-R = UDP + N-Acetyl-beta-D-glucosaminyl-1,3-beta-D-galactosyl-1,4-N-acetyl-D- glucosaminyl-R
